RAB43 (RAB43, member RAS oncogene family)
Signalling relations curated in SPIKE. Organism: Homo sapiens.

- Member of: Rab GTPases (family)